mir96 (ZFIN:ZDB-MIRNAG-070111-4)
GO-CAM causal activity model. Organism: Danio rerio.

Annotated activities:
- dre-mir-96 acts causally upstream of or within otic vesicle development [mutant phenotype: PMID 20203184]